# p-Coumaroyl-D-glucose
KEGG compound C16827
Also called: 1-O-(4-Coumaroyl)-beta-D-glucose; 1-O-(4-Hydroxycinnamoyl)-beta-D-glucose

Properties
- Formula: C15H18O8
- Exact mass: 326.1002
- Mol weight: 326.2986

Reactions
- UDP-glucose + 4-Coumarate <=> UDP + p-Coumaroyl-D-glucose (R08534, EC 2.4.1.126)
- p-Coumaroyl-D-glucose + Cyanidin 3-O-(6''-glucosyl-2''-xylosylgalactoside) <=> beta-D-Glucose + Cyanidin 3-O-[6-O-(6-O-4-hydroxycinnamoyl-beta-D-glucosyl)-2-O-beta-D-xylosyl-beta-D-galactoside] (R10236, EC 2.3.1.213)

Cross-references
- PubChem: 96023351
- ChEBI: 71498
- KNApSAcK: C00032376
- PDB-CCD: VKK[PDBj]
- NIKKAJI: J322.812F
